Enzyme: FAD reductase [NAD(P)H]
EC 1.5.1.45
Class: Oxidoreductases > Acting on the CH-NH group of donors > With NAD+ or NADP+ as acceptor
Systematic name: FADH2:NAD(P)+ oxidoreductase
Also called: GTNG_3158 (gene name)

Reaction:
  FADH2 + NAD(P)+ = FAD + NAD(P)H + H+

Reactions in KEGG:
  FAD + NADPH + H+ <=> FADH2 + NADP+ (R09520)
  FADH2 + NAD+ <=> FAD + NADH + H+ (R09748)

Substrates:
  FADH2; NAD+; NADP+

Products:
  FAD; NADH; NADPH; H+

Pathways:
  Riboflavin metabolism (map00740)
  Metabolic pathways (map01100)

Comment:
  This enzyme, isolated from the bacterium Geobacillus thermodenitrificans, participates in the pathway of tryptophan degradation. The enzyme is part of a system that also includes a bifunctional riboflavin kinase/FMN adenylyltransferase and EC 1.14.14.8, anthranilate 3-monooxygenase (FAD). It can reduce either FAD or flavin mononucleotide (FMN) but prefers FAD. The enzyme has a slight preference for NADPH as acceptor. cf. EC 1.5.1.37, FAD reductase (NADH).

Orthologs:
  FAD reductase [NAD(P)H] (K16902)

History:
  EC 1.5.1.45 created 2012

References:
  Liu X et al. Characterization of the anthranilate degradation pathway in Geobacillus thermodenitrificans NG80-2. Microbiology 156:589-95 (2010) PMID:19942660
